Poly-beta-D-Mannuronate (cpd37153) in ModelSEED biochemistry

formula C30H35O31R2, charge -5; SMILES *O[C@@H]1O[C@H](C(=O)[O-])[C@@H](O[C@@H]2O[C@H](C(=O)[O-])[C@@H](O[C@@H]3O[C@H](C(=O)[O-])[C@@H](O[C@@H]4O[C@H](C(=O)[O-])[C@@H](O[C@@H]5O[C@H](C(=O)[O-])[C@@H](O*)[C@H](O)[C@@H]5O)[C@H](O)[C@@H]4O)[C@H](O)[C@@H]3O)[C@H](O)[C@@H]2O)[C@H](O)[C@@H]1O

Synonyms: mannuronan; poly(beta-D-mannuronate)

MetaCyc Poly-beta-D-Mannuronate

Formed in:
- Poly-beta-D-Mannuronate [inside] <=> Poly-beta-D-Mannuronate [outside] (rxn44085)
- GDP-D-mannuronate <=> GDP + H+ + Poly-beta-D-Mannuronate (rxn45557, EC 2.4.1.33)
Consumed in:
- Poly-beta-D-Mannuronate <=> ALGINATE (rxn44849, EC 5.1.3.37)